Reaction: 1-20:5(5Z,8Z,11Z,14Z,17Z)-2-lysophosphatidylethanolamine (MNXM1091657) + (9Z)-hexadecenoate (MNXM1107900) = Phosphatidylethanolamine(20:5(5Z,8Z,11Z,14Z,17Z)/16:1(9Z)) (MNXM1093901) + H2O (WATER)
Not balanced or not checked.
Compounds:
- 1-20:5(5Z,8Z,11Z,14Z,17Z)-2-lysophosphatidylethanolamine (MNXM1091657; biggM:1agpe205)
- (9Z)-hexadecenoate (MNXM1107900; chebi:32372), C16H29O2, charge -1, SMILES CCCCCC/C=C\CCCCCCCC(=O)[O-]
- Phosphatidylethanolamine(20:5(5Z,8Z,11Z,14Z,17Z)/16:1(9Z)) (MNXM1093901; biggM:pe205n31619Z)
- H2O (WATER; mnx:WATER), H2O, charge 0, SMILES [H]O[H]

The same reaction in each source database:
- BiGG: H+ + Hexadecenoate (n-C16:1) + 1-20:5(5Z,8Z,11Z,14Z,17Z)-2-lysophosphatidylethanolamine = H2O H2O + Phosphatidylethanolamine(20:5(5Z,8Z,11Z,14Z,17Z)/16:1(9Z))

Names: Phospholipase A2 (20:5(5Z,8Z,11Z,14Z,17Z)/16:1(9Z)) (phosphatidylethanolamine)

Source identifiers: BiGG PLA2PE_EPA_HDE_c
MetaNetX MNXR160960
